Nanosecond Pulsed Electric Fields (nsPEFs) for Precision Intracellular Oncotherapy: Recent Advances and Emerging Directions
Nanosecond Pulsed Electric Fields (nsPEFs) for Precision Intracellular Oncotherapy: Recent Advances and Emerging Directions. Kainat Gul, et al. Int J Mol Sci. 2025 Dec;26(23). PMC12692142, F2

Apoptotic pathways induced by nanosecond pulse electroporation (nsEP): Apoptosis triggered by nsEP primarily follows the intrinsic (mitochondrial) pathway, initiated by factors such as intracellular Ca2+ elevation, oxidative and metabolic stress, ER disruption, DNA damage, and ROS generation. These signals promote pro-apoptotic proteins, suppress anti-apoptotic regulators, collapse mitochondrial membrane potential, and induce mitochondrial outer membrane permeabilization (MOMP). Subsequent release of cytochrome c enables apoptosome assembly, caspase-9 activation, and downstream activation of caspases-3/7, culminating in cell death. In certain cell types, nsEP can also activate the extrinsic pathway, where Fas receptor clustering stimulates caspase-8. This either directly activates caspases-3/7 (Type I) or engages the mitochondrial pathway for amplification (Type II). Adopted from [41]

Automatic matches of the figure's words to Homo sapiens gene names (unchecked): FAS, BAX, BCL2, BAD, MCL1, BID, APAF1
